lin-4 (WB:WBGene00002993)
GO-CAM causal activity model. Organism: Caenorhabditis elegans.

Annotated activities:
- lin-4 has mRNA 3'-UTR binding; input lin-14 [physical interaction: PMID 8957004]
- lin-4 acts in regulation of nematode larval development, heterochronic [mutant phenotype: PMID 12871707]
- lin-4 acts in positive regulation of vulval development [mutant phenotype: PMID 7262539]
- lin-4 acts in neuron differentiation [mutant phenotype: PMID 7262539]
- lin-4 acts in mating [mutant phenotype: PMID 7262539]
- lin-4 acts in negative regulation of translational initiation [mutant phenotype: PMID 19131968]
- lin-4 acts in post-embryonic development [mutant phenotype: PMID 7262539]
- lin-4 acts in neuron development [genetic interaction: PMID 8187641]
- lin-4 acts in nematode larval development [mutant phenotype: PMID 7262539]
- lin-4 acts in miRNA-mediated post-transcriptional gene silencing [mutant phenotype: PMID 8957004]
- lin-4 acts in body morphogenesis [mutant phenotype: PMID 7262539]
- lin-4 acts in nuclear-transcribed mRNA catabolic process [mutant phenotype: PMID 19131968]
- lin-4 acts in egg-laying behavior [mutant phenotype: PMID 7262539]